Spns2 (MGI:MGI:2384936)
Organism: Mus musculus
Type: Gene Ontology causal activity model

Annotated activities:
- Spns2 acts causally upstream of or within bone development [PMID 22876197]
- Spns2 acts causally upstream of or within T cell homeostasis (occurs in thymus) [PMID 22406534]
- Spns2 acts causally upstream of or within regulation of eye pigmentation [PMID 22664872]
- Spns2 acts causally upstream of or within B cell homeostasis (occurs in blood) [PMID 22406534]
- Spns2 acts causally upstream of or within T cell homeostasis (occurs in blood) [PMID 22406534]
- Spns2 acts causally upstream of or within lymph node development [PMID 23180825]
- Spns2 acts causally upstream of or within T cell homeostasis (occurs in lymphatic system) [PMID 22406534]
- Spns2 acts causally upstream of or within lymphocyte homeostasis [PMID 23180825]
- Spns2 acts causally upstream of or within B cell homeostasis [PMID 22664872]
- Spns2 acts causally upstream of or within T cell homeostasis [PMID 22664872]
- Spns2 acts causally upstream of or within regulation of humoral immune response [PMID 22664872]
- Spns2 acts causally upstream of or within lymphocyte migration [PMID 22406534]
- Spns2 acts causally upstream of or within B cell homeostasis (occurs in bone marrow) [PMID 22406534]
- Spns2 acts causally upstream of or within sphingosine-1-phosphate receptor signaling pathway [PMID 22406534]
- Spns2 acts causally upstream of or within sphingolipid metabolic process [PMID 23180825]